MONOMER-12961 (cpd27464) in ModelSEED biochemistry

Synonyms: Nsp5; an [Equine arteritis virus non-structural protein 5]

MetaCyc MONOMER-12961

Formed in:
- MONOMER-12959 <=> MONOMER-12961 + MONOMER-12962 + MONOMER-12963 + MONOMER-12964 + MONOMER-12965 + MONOMER-12966 + MONOMER-12967 + MONOMER-12968 (rxn18085, EC 3.4.21.114)
- H2O + MONOMER-12959 <=> MONOMER-12961 + MONOMER-12962 + MONOMER-12963 + MONOMER-12964 + MONOMER-12965 + MONOMER-12966 + MONOMER-12967 + MONOMER-12968 (rxn42759, EC 3.4.21.114)